Pathway: glycine biosynthesis
Organism: Streptococcus pyogenes serotype M4 (strain MGAS10750)

Class: Amino-acid biosynthesis

Sub-pathway: glycine from L-serine
Step 1 of 1: Serine hydroxymethyltransferase, gene glyA (MGAS10750_Spy1016), UniProt Q1J6L7, EC 2.1.2.1
  (6R)-5,10-methylene-5,6,7,8-tetrahydrofolate + glycine + H2O = (6S)-5,6,7,8-tetrahydrofolate + L-serine [RHEA:15481]
  Cofactors: pyridoxal 5'-phosphate
  Location: Cytoplasm
  Function: Catalyzes the reversible interconversion of serine and glycine with tetrahydrofolate (THF) serving as the one-carbon carrier. This reaction serves as the major source of one-carbon groups required for the biosynthesis of purines, thymidylate, methionine, and other important biomolecules. Also exhibits THF-independent aldolase activity toward beta-hydroxyamino acids, producing glycine and aldehydes, via a retro-aldol mechanism.
  Evidence for the pathway: by sequence model
